Curated chemical-gene interactions, Comparative Toxicogenomics Database
Organism: Rattus norvegicus

Interactions in context:
- the compound inhibits the reaction [[Levodopa co-treated with Oxidopamine] results in increased expression of PENK mRNA] (PMID 19118628)

Compound: S 33084 (MeSH C408389)
